A compound

Properties:
Formula: C6H8NO5R(CH2)n

Reactions:
this compound + H2O <=> Long-chain carboxylate + L-Glutamate (R02040, EC 3.5.1.55)

The compound described above: N-Long-chain-fatty-acyl-L-glutamate
KEGG compound C04305

Comment:
Generic compound in reaction hierarchy

Cross-references:
PubChem: 6964
ChEBI: 21745
